methyl phomopsenonate biosynthetic gene cluster (FunBGCs FBGC00418)

Organism: Diaporthe amygdali CAA958
Core enzymes: chimeric TS

Genes, in cluster order
- PaPS (J7T55_006627; XP_053001391.1; 725 aa, -): terpene synthase PaPS
- J7T55_006628 (XP_053001392.1; 534 aa, +): cytochrome P450 monooxygenase J7T55_006628
- J7T55_006629 (XP_053001393.1; 368 aa, +): hypothetical protein J7T55_006629
- J7T55_006630 (XP_053001394.1; 548 aa, -): cytochrome P450 monooxygenase J7T55_006630
- J7T55_006631 (XP_053001395.1; 309 aa, +): methyltransferase J7T55_006631

References: PMID 19161275, doi:10.1021/jo802319e